mmu-miR-208a-5p
Mus musculus, miRTarBase

Content: experimentally tested microRNA to target interactions; genes are those of the organism named

Weak evidence from HITS-CLIP, PMID 21258322 (4):
- Eno2 (enolase 2, gamma neuronal)
- Gprc5b (G protein-coupled receptor, family C, group 5, member B)
- Lars2 (leucyl-tRNA synthetase, mitochondrial)
- Reep3 (receptor accessory protein 3)

Weak evidence from HITS-CLIP, PMID 23142080 (17):
Tmem132c, Lztfl1, Clmn, Bicd2, Prtg, Fgfr1op2, Opn5, Frmd6, Cd99l2, Pknox1, Tmem255a, Gpr35, Maml3, Trim8, Edaradd, Suz12, Csmd1

Weak evidence from HITS-CLIP, PMID 25083871 (7):
Kitl, Pik3r1, Cdyl2, 2510002D24Rik, Qpct, Zfp300, B3galnt1
